Reaction: H2O + His-Pro-Tyr <-> L-Tyrosine + His-Pro (SABIO-RK)

Lactococcus lactis subsp. cremoris: dipeptidyl-peptidase IV (EC 3.4.14.5). Source: Catalytic properties of X-prolyl dipeptidyl aminopeptidase from Lactococcus lactis subsp. cremoris nTR (PMID 1369485).
  - His-Pro-Tyr + H2O => His-Pro + L-Tyrosine; rate law Michaelis-Menten; pH 8, 37 °C; kcat/Km(His-Pro-Tyr) 1.6e+06 M^-1 s^-1, kcat 670 s^-1, Km(His-Pro-Tyr) 0.00042 M, concentration(His-Pro-Tyr) 5e-05 to 0.0025 M, concentration(unknown compound) 0.0001 M